Caption: Metabolic pathway map associated with patients of ICP. Increased and decreased metabolites are highlighted in red and green, respectively. Gray color represents no significant change or undetected. The background colors indicate different metabolic pathways.
Paper: Circulatory Metabolomics Reveals the Association of the Metabolites With Clinical Features in the Patients With Intrahepatic Cholestasis of Pregnancy. Wenhu Liu, et al. Front Physiol. 2022;13:848508. PMC9309339, F10
Pathway figure: Circulatory Metabolomics Reveals the Association of the Metabolites With Clinical Features in the Patients With Intrahepatic Cholestasis of Pregnancy
